A compound

Properties:
Formula: C4H8O2
Exact mass: 88.0524
Mol weight: 88.11

Reactions:
ATP + this compound + CoA <=> AMP + Diphosphate + Butanoyl-CoA (R01176, EC 6.2.1.2)
Butanoyl-CoA + Acetate <=> this compound + Acetyl-CoA (R01179, EC 2.8.3.8)
Butanoyl-CoA + Acetoacetate <=> this compound + Acetoacetyl-CoA (R01365, EC 2.8.3.9)
ATP + this compound <=> ADP + Butanoylphosphate (R01688, EC 2.7.2.7)
this compound + NAD+ <=> 2-Butenoate + NADH + H+ (R01689, EC 1.3.1.31)
5'-Butyrylphosphoinosine + H2O <=> IMP + this compound (R01690, EC 3.6.1.20)
Nonane-4,6-dione + H2O <=> Pentan-2-one + this compound (R03781, EC 3.7.1.7)
Phorbol 12,13-dibutanoate + H2O <=> Phorbol 13-butanoate + this compound (R04119, EC 3.1.1.51)

Pathways:
Butanoate metabolism (map00650)
Metabolic pathways (map01100)
Carbohydrate digestion and absorption (map04973)
Protein digestion and absorption (map04974)

Classification:
Compounds with biological roles > Organic acids > Carboxylic acids > Monocarboxylic acids
Compounds with biological roles > Lipids > Fatty acids > Saturated fatty acids
Lipids > FA  Fatty acyls > FA01 Fatty Acids and Conjugates > FA0101 Straight chain fatty acids
Phytochemical compounds > Fatty acids related compounds > Fatty acids > Saturated fatty acids

Name of this compound: Butanoic acid
KEGG compound C00246
Also called: Butanoate; Butyrate; Butyric acid

Cross-references:
CAS: 107-92-6
PubChem: 3545
LIPIDMAPS: LMFA01010004
KNApSAcK: C00001180
PDB-CCD: BUA[PDBj]
NIKKAJI: J4.068A
